Reaction catalysed:
- (R)-reticuline + reduced [NADPH--hemoprotein reductase] + O2 = salutaridine + oxidized [NADPH--hemoprotein reductase] + 2 H2O + H(+)
Rhea reactions: (R)-reticuline + reduced [NADPH--hemoprotein reductase] + O2 = salutaridine + oxidized [NADPH--hemoprotein reductase] + 2 H2O + H(+) (RHEA:17713)
Cofactors recorded on its proteins: heme (1)

Swiss-Prot proteins (1 in 1 organisms):
- Papaver somniferum (Opium poppy): CYP719B1 (B1NF18)

This is EC 1.14.19.67, salutaridine synthase.
Other names: (R)-reticuline oxidase (C-C phenol-coupling)
Class: Oxidoreductases (EC 1.-.-.-) > Acting on paired donors, with incorporation or reduction of molecular oxygen. The oxygen incorporated need not be derived from O2 (EC 1.14.-.-) > With oxidation of a pair of donors resulting in the reduction of molecular oxygen to two molecules of water (EC 1.14.19.-)
Comments:
- A cytochrome P450 (heme-thiolate) protein found in plants.
- Forms the morphinan alkaloid salutaridine by intramolecular phenol oxidation of reticuline without the incorporation of oxygen into the product.
- Formerly EC 1.1.3.35 and EC 1.14.21.4.
